Cysteine Metabolism in Escherichia coli 536
Subsystem of iECP_1309, a genome-scale metabolic model of Escherichia coli 536. It holds 13 reactions and 24 genes.

1. Alanyl aminopeptidase (cys-gly) (AMPTASECG), EC 3.4.11.2, 3.4.13.18, 3.4.11.23, 3.4.11.1, 3.4.13.-
   Cys Gly + H2O -> L-Cysteine + Glycine  (cytosol)
   Genes: ECP_0266 or ECP_0944 or ECP_4509 or ECP_2528
   Rhea 28786, 28785; KEGG R00899; MetaNetX MNXR95828

2. Cysteine Desulfhydrase (CYSDS), EC 4.4.1.28, 4.4.1.8, 4.4.1.1
   L-Cysteine + H2O -> Hydrogen sulfide + Ammonium + Pyruvate  (cytosol)
   Genes: ECP_3908 or ECP_3091
   Rhea 24932, 24931; KEGG R00782; MetaNetX MNXR96994

3. Cysteine synthase (CYSS), EC 2.5.1.47, 2.5.1.65
   O-Acetyl-L-serine + Hydrogen sulfide -> Acetate + L-Cysteine + H+  (cytosol)
   Genes: ECP_2438 or ECP_2444
   Rhea 14829, 14831; KEGG R00897; MetaNetX MNXR97007

4. L-cysteine sulfinic acid desulfurase (CYSSADS), EC 4.1.1.12, 4.4.1.1
   3-Sulfino-L-alanine + 2 H+ -> L-Alanine + Sulfur dioxide  (cytosol)
   Genes: ECP_2793
   KEGG R00863; MetaNetX MNXR97008

5. 3-mercaptopyruvate sulfurtransferase (MCPST), EC 2.8.1.2
   Hydrogen cyanide + Mercaptopyruvate -> H+ + Pyruvate + Thiocyanate  (cytosol)
   Genes: ECP_2526
   Rhea 21741, 21740; KEGG R03106; MetaNetX MNXR138585

6. Sulfate adenyltransferase (SADT2), EC 2.7.7.4
   ATP + GTP + H2O + Sulfate -> Adenosine 5'-phosphosulfate + GDP + Phosphate + Diphosphate  (cytosol)
   Genes: ECP_2733 and ECP_2734
   MetaNetX MNXR104241

7. Adenylyl-sulfate kinase (ADSK), EC 2.7.1.25
   Adenosine 5'-phosphosulfate + ATP -> ADP + H+ + 3'-Phosphoadenylyl sulfate  (cytosol)
   Genes: ECP_2732
   Rhea 24155, 24152; KEGG R00509; MetaNetX MNXR95159

8. Phosphoadenylyl-sulfate reductase (thioredoxin) (PAPSR), EC 1.8.4.8
   3'-Phosphoadenylyl sulfate + Reduced thioredoxin -> 2 H+ + Adenosine 3',5'-bisphosphate + Sulfite + Oxidized thioredoxin  (cytosol)
   Genes: (ECP_2736 and ECP_2584) or (ECP_2736 and ECP_3973)
   KEGG R02021; MetaNetX MNXR102376

9. 3',5'-bisphosphate nucleotidase (BPNT), EC 3.1.3.7, 3.1.3.97
   H2O + Adenosine 3',5'-bisphosphate -> AMP + Phosphate  (cytosol)
   Genes: ECP_4468
   Rhea 10041, 10040; KEGG R00188; MetaNetX MNXR96321

10. Sulfite reductase (NADPH2) (SULR), EC 1.8.1.2
   5 H+ + 3 Nicotinamide adenine dinucleotide phosphate - reduced + Sulfite -> 3 H2O + Hydrogen sulfide + 3 Nicotinamide adenine dinucleotide phosphate  (cytosol)
   Genes: ECP_2737 and ECP_2738
   Rhea 13802, 13803; KEGG R00858; MetaNetX MNXR104650

11. Phosphoadenylyl-sulfate reductase (glutaredoxin) (PAPSR2), EC 1.8.4.8
   Glutaredoxin (reduced) + 3'-Phosphoadenylyl sulfate -> Glutaredoxin (oxidized) + 2 H+ + Adenosine 3',5'-bisphosphate + Sulfite  (cytosol)
   Genes: (ECP_2736 and ECP_0863) or (ECP_2736 and ECP_1056) or (ECP_2736 and ECP_1599) or (ECP_2736 and ECP_3711)
   MetaNetX MNXR102377

12. Serine O-acetyltransferase (SERAT), EC 2.3.1.30
   Acetyl-CoA + L-Serine <-> O-Acetyl-L-serine + Coenzyme A  (cytosol)
   Genes: ECP_3708
   Rhea 24560, 24563; KEGG R00586; MetaNetX MNXR104275

13. S-sulfo-L-cysteine sulfite lyase (SCYSSL)
   2 Reduced glutathione + S-Sulfo-L-cysteine -> L-Cysteine + Oxidized glutathione + H+ + Sulfite  (cytosol)
   MetaNetX MNXR104299